MNXR183972: reaction in the MetaNetX namespace

Reaction: 4-hydroxybenzyl alcohol + thiocyanate + H(+) = 4-Hydroxybenzyl isothiocyanate + H2O
Mass and charge balanced.
Compounds:
- 4-hydroxybenzyl alcohol (MNXM107505; chebi:67410), C7H8O2, charge 0, SMILES OCC1=CC=C(O)C=C1
- thiocyanate (MNXM1363636; chebi:18022), CNS, charge -1, SMILES N#C[S-]
- H(+) (MNXM1; mnx:PROTON), H, charge 1, SMILES [H+]
- 4-Hydroxybenzyl isothiocyanate (MNXM117927; chebi:178135), C8H7NOS, charge 0, SMILES OC1=CC=C(CN=C=S)C=C1
- H2O (WATER; mnx:WATER), H2O, charge 0, SMILES [H]O[H]

The same reaction in each source database:
- MetaCyc RXN-18766: 4-hydroxybenzyl isothiocyanate + H2O => 4-hydroxybenzyl alcohol + thiocyanate + H+
- ModelSEED rxn41312: H2O + 4-hydroxybenzyl isothiocyanate = H+ + Thiocyanate + 4-Hydroxy-benzylalcohol
